Caption: Biological processes that are enriched in patients with long PFS, their interaction, and shared components (e.g., One-carbon metabolism, BCAA biosynthesis, and TCA cycle) between gut microbiota and host cells (e.g., T cells). Methanogenesis generates serine, which enters one-carbon metabolism, and lysine, which enters the aspartate pathway. The aspartate pathway produces methionine which enters the methionine cycle of one-carbon metabolism. In addition, along with BCAA biosynthesis, it generates isoleucine that feeds the TCA cycle. BCAA biosynthesis pathway also produces valine and leucine that enter the TCA cycle. Finally, NADH/NADPH connect one-carbon metabolism, TCA cycle, and BCAA biosynthesis pathway—three important biological processes that are shared by host cells, including immune cells such as CTLs. These pathways can integrate metabolites/metabolic intermediates directly from gut microbiota, such as NADPH, serine, methionine, etc., and prime CTLs to respond better to ICIs in cancer immunotherapy.
Paper: Exploring Gut Microbiome in Predicting the Efficacy of Immunotherapy in Non-Small Cell Lung Cancer. Ben Liu, et al. Cancers (Basel). 2022 Nov;14(21):5401. PMC9656313, F5
Pathway figure: Exploring Gut Microbiome in Predicting the Efficacy of Immunotherapy in Non-Small Cell Lung Cancer
